Target: ZKSCAN2
Organism: Homo sapiens
Identifier: Q63HK3
Protein name: Zinc finger protein with KRAB and SCAN domains 2

Regulation collected from pathway and interaction resources:
- STAT6 (Signal transducer and activator of transcription 6) regulates transcription of ZKSCAN2 [PAZAR; PMID 21828071]

Intercellular roles and location: intracellular